A lipid-related gene of Rattus norvegicus (LIPID MAPS Proteome Database).

Summary: catalyzes the transfer of phosphatidylinositol (PtdIns) between membranes [RGD, Feb 2006]
Function: Catalyzes the transfer of PtdIns and phosphatidylcholine between membranes.
Similarity: Belongs to the PtdIns transfer protein family. PI transfer class I subfamily
Subcellular Location: Cytoplasm.
Tissue Specificity: Expressed in a wide range of tissues.
GO function: fatty-acyl-CoA binding (IDA); phosphatidylinositol binding (IDA); phosphatidylinositol transporter activity (IDA); phospholipid binding (IDA); stearic acid binding (IDA)
GO process: phospholipid transport (IDA)
GO component: cytoplasm (IEA)
Domains: Phosphatidylinositol transfer protein; START-like domain

The entry described above is Pitpna, phosphatidylinositol transfer protein, alpha (Rattus norvegicus).